L-thyroxine(out) + L-glutamate(in) = L-thyroxine(in) + L-glutamate(out)
Rhea reaction RHEA:72303

Left side:
- L-thyroxine [L-thyroxine zwitterion] (outside): CHEBI:58448; formula C15H11I4NO4, charge 0; SMILES [NH3+][C@@H](Cc1cc(I)c(Oc2cc(I)c(O)c(I)c2)c(I)c1)C(=O)[O-]
- L-glutamate [L-glutamate(1−)] (inside): CHEBI:29985; formula C5H8NO4, charge -1; SMILES [NH3+][C@@H](CCC(=O)[O-])C(=O)[O-]
Right side:
- L-thyroxine [L-thyroxine zwitterion] (inside): CHEBI:58448; formula C15H11I4NO4, charge 0; SMILES [NH3+][C@@H](Cc1cc(I)c(Oc2cc(I)c(O)c(I)c2)c(I)c1)C(=O)[O-]
- L-glutamate [L-glutamate(1−)] (outside): CHEBI:29985; formula C5H8NO4, charge -1; SMILES [NH3+][C@@H](CCC(=O)[O-])C(=O)[O-]
Reaction SMILES (left to right): [NH3+][C@@H](CC1=CC(I)=C(OC2=CC(I)=C(O)C(I)=C2)C(I)=C1)C(=O)[O-].[NH3+][C@@H](CCC(=O)[O-])C(=O)[O-]>>[NH3+][C@@H](CC1=CC(I)=C(OC2=CC(I)=C(O)C(I)=C2)C(I)=C1)C(=O)[O-].[NH3+][C@@H](CCC(=O)[O-])C(=O)[O-]
Status: approved, transport across a membrane, chemically balanced.

Enzymes curated in Swiss-Prot (3 proteins, 3 organisms):
- Homo sapiens (Human): SLCO4A1, Solute carrier organic anion transporter family member 4A1 (Q96BD0; physiological direction left-to-right; experimental; PMID:30343886)
- Mus musculus (Mouse): Slco4a1, Solute carrier organic anion transporter family member 4A1 (Q8K078; physiological direction left-to-right; by similarity)
- Rattus norvegicus (Rat): Slco4a1, Solute carrier organic anion transporter family member 4A1 (Q99N01; physiological direction left-to-right; by similarity)

Literature: PMID:30343886, PMID:11316767
